Organism: Saccharomyces cerevisiae S288C
EC: 2.7.1.40
Copies in the complex: 4

Reactions catalysed
Adenosine triphosphate + Pyruvic acid <=> Adenosine diphosphate + Phosphoenolpyruvic acid

Enzyme or complex: Pyruvate kinase PKLR (pyruvate kinase I, PYK1, UniProt P00549)